Relations of Homo sapiens MRPL12 in Comparative Toxicogenomics Database, through Pathway Commons
Gene-to-gene relations here were derived automatically, often by joining two papers through a shared chemical. They need not mean that one gene acts on the other.

MRPL12 has its expression controlled by FGF2 [PMID 37664457]; PIK3CA [PMID 20453058].
MRPL12 is affected by 4,4'-sulfonyldiphenol [PMID 31945527]; Aflatoxin B2 alpha [PMID 31904472]; Aflatoxin G1 [PMID 31904472]; Aflatoxin G2 [PMID 31904472]; Copper [PMID 20971185]; N,N,N',N'-tetrakis(2-pyridylmethyl)ethylenediamine [PMID 19013360]; Selenium [PMID 19244175]; Vitamin E [PMID 19244175]; acrylamide [PMID 32763439]; aflatoxin B1 [PMID 27153756, 31904472]; atrazine [PMID 22378314, 31315571]; beauvericin [PMID 29203277, 31100301]; benzo[a]pyrene [PMID 33278487]; bisphenol A [PMID 37567409]; cobalt dichloride [PMID 19376846]; copper(II) sulfate [PMID 19549813]; disodium selenite [PMID 18175754]; doxorubicin [PMID 29385562]; enniatin [PMID 31100301, 31904472]; ethyl methanesulfonate [PMID 23649840]; hydrogen peroxide [PMID 21179406]; ivermectin [PMID 32959892]; lipopolysaccharide [PMID 31059760]; methyl methanesulfonate [PMID 23649840]; nickel sulfate [PMID 18651567].
MRPL12 is affected by paracetamol [PMID 25704631, 31059760]; pyrimidifen [PMID 33512557]; quercitrin [PMID 25193878]; silicon dioxide [PMID 25895662]; sodium arsenite [PMID 25879800, 34032870]; thapsigargin [PMID 22378314]; trichostatin A [PMID 28542535]; tunicamycin [PMID 22378314]; urethane [PMID 28818685]; valproic acid [PMID 29154799]; zinc sulfate [PMID 19013360].